Caspase Cascade in Apoptosis
Source: NCI Pathway Interaction Database, through Pathway Commons. Organism: Homo sapiens.
Genes (57): ACTA1, AKT1, APAF1, APP, ARHGDIB, BAX, BCL2, BCL2L1, BID, BIRC3, CASP10, CASP2, CASP3, CASP6, CASP7, CASP8, CASP9, CFL2, CRADD, CYCS, DFFA, DFFB, DIABLO, FADD, FAS, FASLG, GAS2, GSN, GZMB, KRT18, LIMK1, LMNA, LMNB1, LMNB2, MADD, MAP3K1, NUMA1, PARP1, PIDD1, PRF1, PTK2, RIPK1, SATB1, SLK, SPTAN1, SREBF1, TFAP2A, TNF, TNFRSF10A, TNFRSF10B, TNFRSF1A, TNFSF10, TOP1, TRADD, TRAF2, VIM, XIAP
Small molecules (2): Ca ++; NAD
Pathway Commons derived these pairs by rule from the database's reactions. Any PMIDs belong to those reactions, and may not test the pair.

Relations between its molecules:
NAD affects PARP1 [PMID 25536389].
Ca ++ affects ACTA1 [PMID 9070648].
AKT1 changes the state of VIM [PMID 11423904, 11895474, 14762106, 16140754, 16674116, 17024653 and 40 more].
APAF1 changes the state of CASP3 [PMID 8700869, 9390557, 9922454, 10206961, 12011067, 15573119 and 1 more]; CASP7 [PMID 9922454, 11701129, 11752425, 12824163, 16916640].
BAX changes the state of CYCS [PMID 9873064, 10809769, 12376548, 12660240, 12941691, 16200196].
BCL2 changes the state of TFAP2A [PMID 9588194, 9850096].
BCL2L1 changes the state of BAX [PMID 19366808, 21458670].
BID changes the state of BAX [PMID 16200196, 21458670]; CYCS [PMID 9873064, 10809769, 12376548].
Each of BIRC3, MADD, RIPK1 changes the state of CASP2.
CASP10 changes the state of CASP3 [PMID 8700869]; CYCS [PMID 9873064, 10809769, 12376548].
CASP2 changes the state of CASP3 [PMID 8700869]; CASP6, CASP7; LMNA, LMNB1, LMNB2 [PMID 11953316].
CASP3 changes the state of ACTA1 [PMID 9070648]; ARHGDIB [PMID 8626669]; CASP6, NUMA1, TOP1; DFFA, DFFB [PMID 9108473, 9422506, 9422513]; GAS2 [PMID 7489707, 10564664]; GSN [PMID 9323209, 9930654]; MAP3K1 [PMID 9528810, 9576928]; PARP1 [PMID 7774019, 16945329, 24100277]; PTK2 [PMID 9642276, 16124896, 16443926, 16937080, 16945329, 17888894 and 6 more]; SLK [PMID 10611247]; SPTAN1 [PMID 9624143, 12655297]; SREBF1 [PMID 8605870]; TFAP2A [PMID 9588194, 9850096]; VIM [PMID 10469173, 11423904, 20856200].
CASP6 changes the state of APP [PMID 10409650]; KRT18 [PMID 9298992]; LMNA [PMID 8655646, 8663580, 11953316]; LMNB1 [PMID 8663580, 8978814, 11953316]; LMNB2 [PMID 11953316]; NUMA1 [PMID 9463409]; PTK2; SATB1 [PMID 11463840]; TFAP2A [PMID 11438643]; TOP1 [PMID 9933635]; VIM [PMID 10469173, 11423904].
CASP7 changes the state of PARP1 [PMID 10497198]; VIM [PMID 10469173, 11423904, 20856200].
CASP8 changes the state of APP [PMID 10409650]; BID [PMID 9727491, 9727492, 9873064, 11085743, 11114298, 12419244 and 8 more]; CASP3 [PMID 8700869, 9765224, 14673001, 15470142, 15936998, 16200196 and 6 more].
CASP9 changes the state of CASP3 [PMID 8700869, 9390557, 9922454, 10206961, 12011067, 15573119 and 4 more]; CASP7 [PMID 9922454, 11701129, 11752425, 12824163, 16916640].
Each of CRADD, PIDD1 changes the state of CASP2 [PMID 15073321, 16183742].
CYCS changes the state of APAF1 [PMID 10940292, 12097334]; CASP9 [PMID 9390557, 10940292, 12097334].
DIABLO changes the state of APAF1, CASP9 [PMID 10940292, 11230124, 11242052, 12097334, 12620238].
FADD changes the state of CASP10 [PMID 924610, 9242610, 9311998, 11717445, 12884866, 16319225 and 4 more]; CASP8 [PMID 8681376, 9184224, 9311998, 9501089, 10783243, 10894160 and 24 more].
FAS changes the state of CASP10 [PMID 924610, 9311998, 11717445]; CASP8 [PMID 8681376, 9184224, 9311998, 9501089, 10783243, 10894160 and 7 more].
FASLG changes the state of CASP10 [PMID 924610, 9311998, 11717445]; CASP8 [PMID 8681376, 9184224, 9311998, 9501089, 10783243, 10894160 and 5 more].
GSN changes the state of ACTA1 [PMID 9070648]; CYCS [PMID 9873064, 10809769, 12376548].
GZMB changes the state of BID [PMID 9873064, 11085743, 11114298, 12419244, 12804595]; CASP3 [PMID 8700869]; CASP7.
PRF1 changes the state of GZMB [PMID 10567584, 21685908].
TNF changes the state of CASP2; CASP8 [PMID 8681376, 8681377, 9311998, 9501089, 9535218, 10783243 and 16 more]; TFAP2A [PMID 11438643].
TNFRSF10A changes the state of CASP10 [PMID 924610, 9242610, 9311998, 11717445, 16319225, 16980609].
TNFRSF10B changes the state of CASP10 [PMID 924610, 9242610, 9311998, 11717445, 16319225, 16980609]; CASP8 [PMID 8681376, 9311998, 9501089, 10783243, 10894160, 10894161 and 11 more].
Each of TNFRSF1A, TRADD, TRAF2 changes the state of CASP2; CASP8 [PMID 8681376, 8681377, 9311998, 9501089, 10783243, 10894160 and 8 more].
TNFSF10 changes the state of CASP10 [PMID 924610, 9242610, 9311998, 11717445, 16319225, 16980609 and 1 more]; CASP8 [PMID 8681376, 9311998, 9501089, 10783243, 10894160, 10894161 and 36 more].
XIAP changes the state of APAF1, CASP9 [PMID 10940292, 12097334]; CASP3 [PMID 8700869, 9390557, 9922454, 10206961, 12011067, 15573119 and 2 more]; CASP7 [PMID 9922454, 11701129, 11752425, 12824163, 16916640].
CASP3 controls phosphorylation of LIMK1 [PMID 15189451].
LIMK1 controls phosphorylation of CFL2.
PRF1 controls transport of GZMB [PMID 10567584, 21685908].
TFAP2A controls expression of BCL2 [PMID 16533807].
Found in complexes with one another: FADD, TNF, TNFRSF1A, TRADD, TRAF2 [PMID 8612133, 8943045, 12796506, 16537970, 20005846].
Found in complexes with one another: FADD, TNFRSF10A, TNFSF10.
Found in complexes with one another: FADD, FAS, FASLG [PMID 9501089, 11717445, 15383280, 16200196, 18635548].
Found in complexes with one another: FADD, TNFRSF10B, TNFSF10 [PMID 27542249].
Found in complexes with one another: BIRC3, CRADD, MADD, PIDD1, RIPK1, TNF, TNFRSF1A, TRADD, TRAF2 [PMID 8612133, 14681455, 15073321, 16537970, 17289572, 20005846 and 1 more].
Found in complexes with one another: APAF1, CASP9 [PMID 10692394, 11406413, 14681455, 14744432, 16200196, 17377525 and 2 more].
Found in complexes with one another: DFFA, DFFB [PMID 14681455, 19944011, 22727028].
Found in complexes with one another: DIABLO, XIAP.